Pathway figure: Crosstalk between ZDBD-containing proteins, stress granules, and innate immunity signaling pathway following RNA virus infection
Paper: The Role of the Z-DNA Binding Domain in Innate Immunity and Stress Granules. De Chen Chiang, et al. Front Immunol. 2020;11:625504. PMC7886975, F2

Caption: Crosstalk between ZDBD-containing proteins, stress granules, and innate immunity signaling pathway following RNA virus infection. 1) Innate immune sensors like MDA5 and PKR are activated upon recognition of virus RNA in the cytoplasm, which in turn activates the NF-κB pathway culminating in expression of type I IFN. 2) At the same time, activated PKR also phosphorylates eIF2α, causing stalled mRNA translation that induce the formation of stress granules. Stress granules are instrumental in promoting cell survival under cellular stresses like virus infection. 3) Most ZDBD-containing proteins have been shown to localize to stress granules, mediated via respective Zα domains. Therefore, it is possible that RNA can adopt Z-conformation more readily within stress granules. 4) ADAR1p150 is a negative regulator of immune response protecting against autoimmunity and chronic inflammation, as edited RNA transcripts lose immunogenicity. On the other hand, ZBP1 activation triggers IFN response and cell death mechanism. The vaccinia virus E3L is an inhibitory protein towards the antiviral response of its mammalian host, which is dependent of its Zα domain. In fish, PKZ is a paralog that complements PKR-mediated pathways, as PKZ can be activated by Z-RNA binding. The cyprinid herpesvirus ORF112 protein antagonizes the activation of PKZ as the virus immune evasion strategy. Incidentally, PKR and MDA5 had also been reported to localize to stress granules. It is therefore plausible that the close proximity through localization to stress granules facilitate the crosstalk between ZDBD-containing proteins and immune recognition and signaling pathways.
